Protein: Kif5c (kinesin family member 5C)
Species: Mus musculus
Database: PhosphoSitePlus regulatory sites
UniProt: P28738

Modified sites with a known effect (1):
- S176 phosphorylation: CTERFVSsPEEVMDV | domain Kinesin | function: molecular association, regulation; intracellular localization | note: S176D binds poorly to microtubules, S176A binds strongly,  S176A moters remained stationary 50%, 176D remainded stationary 20%,   176D diffuse in cytoplasm, S176A associated with microtubules, KIF5C transport to neurite tips | PMID 27013971
